MNXR179732: galactoside 2-alpha-L-fucosyltransferase / xyloglucan alpha-(1,2)-fucosyltransferase (FUT1) (FT1)

Reaction: GDP (MNXM1103285) + VI2Fuc-nLc6 (MNXM735742) = GDP-L-fucose (MNXM1106004) + nLc6Cer (MNXM4137)
Not balanced or not checked.
Compounds:
- GDP (MNXM1103285; chebi:58189), C10H12N5O11P2, charge -3, SMILES NC1=NC2=C(N=CN2[C@@H]2O[C@H](COP(=O)([O-])OP(=O)([O-])[O-])[C@@H](O)[C@H]2O)C(=O)N1
- VI2Fuc-nLc6 (MNXM735742; seedM:cpd21557)
- GDP-L-fucose (MNXM1106004; seedM:cpd00272), C16H23N5O15P2, charge -2, SMILES C[C@@H]1O[C@@H](OP(=O)([O-])OP(=O)([O-])OC[C@H]2O[C@@H](N3C=NC4=C3N=C(N)NC4=O)[C@H](O)[C@@H]2O)[C@@H](O)[C@H](O)[C@@H]1O
- nLc6Cer (MNXM4137; hmdb:HMDB0062507), C60H105N3O33, charge 0, SMILES CCCCCCCCCCCCCC=C[C@@H](O)[C@H](CO[C@@H]1O[C@H](CO)[C@@H](O[C@@H]2O[C@H](CO)[C@H](O)[C@H](O[C@@H]3O[C@H](CO)[C@@H](O[C@@H]4O[C@H](CO)[C@H](O)[C@H](O[C@@H]5O[C@H](CO)[C@@H](O[C@@H]6O[C@H](CO)[C@H](O)[C@H](O)[C@H]6O)[C@H](O)[C@H]5N=C(C)O)[C@H]4O)[C@H](O)[C@H]3N=C(C)O)[C@H]2O)[C@H](O)[C@H]1O)N=C(C)O
EC numbers: 2.4.1.69 (type 1 galactoside alpha-(1,2)-fucosyltransferase)

The same reaction in each source database:
- ModelSEED rxn31296 (galactoside 2-alpha-L-fucosyltransferase / xyloglucan alpha-(1,2)-fucosyltransferase (FUT1) (FT1); R_R06035_c): GDP-L-fucose + nLc6Cer = GDP + VI2Fuc-nLc6
